Pathway figure: Proposed signaling pathway
Paper: Neutrophil-derived S100A8/A9 amplify granulopoiesis following myocardial infarction. Gopalkrishna Sreejit, et al. Circulation. ;141(13):1080-1094. PMC7122461, Figure 7
Candidate Homo sapiens genes, from OCR of the figure and alias matching: NLRP3, IL1B, PSMA7, MATN1, NT5C2, IL1R1, TLR4

Caption: In response to myocardial infarction, circulating neutrophils are attracted to the ischemic heart (A), where, they undergo rapid priming and release S100A8/A9 locally within the ischemic microenvironment. B, S100A8/A9 binds to TLR4 on resident/ incoming neutrophils to (C) induce/ prime the Nlrp3 inflammasome and secretion of IL-1β which then (D) interact with its receptor (IL-1R) on hematopoietic stem and progenitor cells in the bone marrow to stimulate (E) myelopoiesis in a cell-intrinsic manner.
